RHEA:33263: phenylalanine N-monooxygenase

Enzyme classification: EC 1.14.14.40, phenylalanine N-monooxygenase
Equation: L-phenylalanine + 2 reduced [NADPH--hemoprotein reductase] + 2 O2 = (E)-phenylacetaldehyde oxime + 2 oxidized [NADPH--hemoprotein reductase] + CO2 + 3 H2O + 2 H(+)
Left side:
- L-phenylalanine [L-phenylalanine zwitterion]: CHEBI:58095; formula C9H11NO2, charge 0; SMILES [NH3+][C@@H](Cc1ccccc1)C(=O)[O-]
- 2 x reduced [NADPH--hemoprotein reductase]: GENERIC:11964; reactive part FMNH2 (CHEBI:57618)
- 2 x O2 [dioxygen]: CHEBI:15379; formula O2, charge 0; SMILES O=O
Right side:
- (E)-phenylacetaldehyde oxime: CHEBI:47793; formula C8H9NO, charge 0; SMILES O/N=C/Cc1ccccc1
- CO2 [carbon dioxide]: CHEBI:16526; formula CO2, charge 0; SMILES O=C=O
- 2 x oxidized [NADPH--hemoprotein reductase]: GENERIC:11965; reactive part FMN (CHEBI:58210)
- 2 x H(+) [hydron]: CHEBI:15378; formula H, charge 1; SMILES [H+]
- 3 x H2O [water]: CHEBI:15377; formula H2O, charge 0; SMILES O
Reaction SMILES (left to right): [NH3+][C@@H](CC1=CC=CC=C1)C(=O)[O-].CC1=C(C)C=C2C(=C1)NC1=C(NC(=O)NC1=O)N2C[C@H](O)[C@H](O)[C@H](O)COP(=O)([O-])[O-].CC1=C(C)C=C2C(=C1)NC1=C(NC(=O)NC1=O)N2C[C@H](O)[C@H](O)[C@H](O)COP(=O)([O-])[O-].O=O.O=O>>O/N=C/CC1=CC=CC=C1.CC1=C(C)C=C2C(=C1)/N=C1/C(=O)[N-]C(=O)N=C1N2C[C@H](O)[C@H](O)[C@H](O)COP(=O)([O-])[O-].CC1=C(C)C=C2C(=C1)/N=C1/C(=O)[N-]C(=O)N=C1N2C[C@H](O)[C@H](O)[C@H](O)COP(=O)([O-])[O-].O=C=O.[H]O[H].[H]O[H].[H]O[H].[H+].[H+]
Status: approved, chemically balanced.
Gene Ontology function: GO:0102684 L-phenylalanine N-monooxygenase activity
Cross-references: MetaCyc RXN-4602; KEGG R08652
Comment: Multi-step reaction: RHEA:24992 + RHEA:24996 + RHEA:25000

Enzymes curated in Swiss-Prot (3 proteins, 3 organisms):
- Arabidopsis thaliana (Mouse-ear cress): CYP79A2, Phenylalanine N-monooxygenase (Q9FLC8; experimental; PMID:10799553)
- Prunus mume (Japanese apricot) (Armeniaca mume): CYP79D16, Phenylalanine N-monooxygenase CYP79D16 (A0A068Q7V0; experimental; PMID:25015725)
- Locusta migratoria (Migratory locust): CYP305M2, Cytochrome P450 305M2 (A0A410UD22; curator inference; PMID:30746481)

Literature: PMID:25015725, PMID:10799553
